Organism: Homo sapiens
Modification: dephosphorylation

Substrates and sites (the sources may list a subunit or partner of the modifying enzyme):
FYN: Tyr476 [HPRD; PMID 8980254, 9535845]; Tyr528 [HPRD; PMID 8980254, 9535845]; Tyr531 [DEPOD, HPRD; PMID 9535845, 15588985, 8980254]
LYN: Tyr397 [SIGNOR; PMID 15537644]
[this protein]: Tyr789 [DEPOD, HPRD; PMID 7518772]; Tyr798 [HPRD; PMID 7518772]
SRC: Tyr530 [HPRD; PMID 10698938, 10787408, 12468645, 15588985, 7691597, 8647855, 9261115]

Enzyme: PTPRA
Protein name: Receptor-type tyrosine-protein phosphatase alpha